ModelSEED biochemistry: EC 1.2.1 (part 7 of 7)

758 reactions.

RXN-9844.c (rxn25882): H2O + NAD + (25R)-3alpha,7alpha-dihydroxy-5beta-cholestan-26-al => NADH + 2 H+ + 3alpha,7alpha-Dihydroxy-5beta-cholestanate. EC 1.2.1.40; dG'0 -8.6 +/- 0.4 kcal/mol (eQuilibrator); MetaCyc RXN-9844
L-glutamate-5-semialdehyde:NADP+ 5-oxidoreductase (phosphorylating) (rxn02373): NADP + Phosphate + L-Glutamate5-semialdehyde <=> NADPH + H+ + L-Glutamyl 5-phosphate. EC 1.2.1.41; dG'0 3.4 +/- 0.4 kcal/mol (eQuilibrator); KEGG R03313; MetaCyc GLUTSEMIALDEHYDROG-RXN; BiGG G5SD; Rhea 19541, 19542, 19543, 19544; also called Glutamate-5-semialdehyde dehydrogenase; L-Glutamate-5-semialdehyde:NADP+ 5-oxidoreductase (phosphorylationg); beta-glutamylphosphate reductase; gamma-glutamyl phosphate reductase
(S)-4-Amino-5-oxopentanoate:NADP+ 5-oxidoreductase (rxn02990): NADP + Phosphate + L-Glutamate1-semialdehyde <=> NADPH + H+ + L-Glutamyl 1-phosphate. EC 1.2.1.41; dG'0 3.1 +/- 0.4 kcal/mol (eQuilibrator); also called (phosphorylationg)
Glutamate-5-semialdehyde dehydrogenase (rxn32479): NADPH + H+ + L-Glutamyl 5-phosphate <=> NADP + Phosphate + L-Glutamate5-semialdehyde. EC 1.2.1.41; dG'0 -3.4 +/- 0.4 kcal/mol (eQuilibrator); KEGG R03313; MetaCyc GLUTSEMIALDEHYDROG-RXN; BiGG G5SD; Rhea 19541, 19542, 19543, 19544; also called L-Glutamate-5-semialdehyde:NADP+ 5-oxidoreductase (phosphorylationg); L-glutamate-5-semialdehyde:NADP+ 5-oxidoreductase (phosphorylating); beta-glutamylphosphate reductase; gamma-glutamyl phosphate reductase; obsolete duplicate of rxn02373, rxn34566, rxn34567
Glutamate 5 Semialdehyde Dehydrogenase (rxn33945): NADPH + H+ + Glutamate 5 Phosphate <=> H2O + NADP + Phosphate + 1-Pyrroline-5-carboxylate. EC 1.2.1.41; not balanced as written (CPDFORMERROR)
glutamate-5-semialdehyde dehydrogenase, mitochondria (rxn34566): NADPH + H+ + L-Glutamyl 5-phosphate <=> NADP + Phosphate + L-Glutamate5-semialdehyde. EC 1.2.1.41; dG'0 -3.4 +/- 0.4 kcal/mol (eQuilibrator); KEGG R03313; MetaCyc GLUTSEMIALDEHYDROG-RXN; BiGG G5SD; Rhea 19541, 19542, 19543, 19544; also called Glutamate-5-semialdehyde dehydrogenase; L-Glutamate-5-semialdehyde:NADP+ 5-oxidoreductase (phosphorylationg); L-glutamate-5-semialdehyde:NADP+ 5-oxidoreductase (phosphorylating); beta-glutamylphosphate reductase; obsolete duplicate of rxn02373, rxn32479, rxn34567
glutamate-5-semialdehyde dehydrogenase, glyoxysome (rxn34567): NADPH + H+ + L-Glutamyl 5-phosphate <=> NADP + Phosphate + L-Glutamate5-semialdehyde. EC 1.2.1.41; dG'0 -3.4 +/- 0.4 kcal/mol (eQuilibrator); KEGG R03313; MetaCyc GLUTSEMIALDEHYDROG-RXN; BiGG G5SD; Rhea 19541, 19542, 19543, 19544; also called Glutamate-5-semialdehyde dehydrogenase; L-Glutamate-5-semialdehyde:NADP+ 5-oxidoreductase (phosphorylationg); L-glutamate-5-semialdehyde:NADP+ 5-oxidoreductase (phosphorylating); beta-glutamylphosphate reductase; obsolete duplicate of rxn02373, rxn32479, rxn34566
hexadecanal:NAD+ oxidoreductase (CoA-acylating) (rxn00944): NAD + CoA + Hexadecanal <=> NADH + H+ + Palmitoyl-CoA. EC 1.2.1.42; dG'0 -2.2 +/- 0.5 kcal/mol (eQuilibrator); KEGG R01277; MetaCyc 1.2.1.42-RXN; Rhea 19705, 19706, 19707, 19708; also called fatty acyl-CoA reductase; hexadecanal dehydrogenase (acylating)
4-Hydroxycinnamyl aldehyde:NADP+ oxidoreductase (CoA-hydroxycinnamoylating) (rxn01181): NADPH + H+ + 4-Coumaroyl-CoA <=> NADP + CoA + p-Coumaraldehyde. EC 1.2.1.44; dG'0 1.6 +/- 0.4 kcal/mol (eQuilibrator); KEGG R01615; MetaCyc RXN-1101; Rhea 64652, 64653, 64654, 64655; also called 4-Hydroxycinnamyl aldehyde:NADP+ oxidoreductase; 4-Hydroxycinnamyl aldehyde:NADP+ oxidoreductase (CoA-cinnamoylating)
Caffeic aldehyde:NADP+ oxidoreductase (CoA-caffeoylating) (rxn01425): NADP + CoA + Caffeyl aldehyde <=> NADPH + H+ + Caffeoyl-CoA. EC 1.2.1.44; dG'0 -0.4 +/- 0.6 kcal/mol (eQuilibrator); KEGG R01941; also called (CoA-cinnamoylating)
Coniferyl aldehyde:NADP+ oxidoreductase (CoA-feruloylating) (rxn01570): NADP + CoA + Ferulaldehyde <=> NADPH + H+ + Feruloyl-CoA. EC 1.2.1.44; dG'0 0.0 +/- 0.5 kcal/mol (eQuilibrator); KEGG R02193; MetaCyc RXN-1106; Rhea 64648, 64649, 64650, 64651; also called Coniferyl aldehyde:NADP+ oxidoreductase (CoA-cinnamoylating); NADP+ oxidoreductase (CoA-feruloylating)
sinapoyl aldehyde:NADP+ oxidoreductase (CoA-sinapoylating) (rxn01589): NADPH + H+ + Sinapoyl-CoA <=> NADP + CoA + Sinapaldehyde. EC 1.2.1.44; dG'0 1.6 +/- 0.4 kcal/mol (eQuilibrator); KEGG R02220; MetaCyc RXN-1124; Rhea 64656, 64657, 64658, 64659; also called 2-Aminomuconate aminohydrolase
cinnamaldehyde:NADP+ oxidoreductase (CoA-cinnamoylating) (rxn01815): NADP + CoA + Cinnamaldehyde <=> NADPH + H+ + Cinnamoyl-CoA. EC 1.2.1.44; dG'0 -1.6 +/- 0.4 kcal/mol (eQuilibrator); KEGG R02506; MetaCyc CINNAMOYL-COA-REDUCTASE-RXN; Rhea 10620, 10621, 10622, 10623; also called cinnamoyl-CoA reductase; cinnamoyl-CoA:NADPH reductase; cinnamoyl-coenzyme A reductase; feruloyl coenzyme A reductase
cinnamaldehyde:NADP+ oxidoreductase (CoA-cinnamoylating) (rxn04423): NADPH + H+ + 5-Hydroxyferuloyl-CoA <=> NADP + CoA + 5-Hydroxyconiferaldehyde. EC 1.2.1.44; dG'0 1.6 +/- 0.4 kcal/mol (eQuilibrator); KEGG R06569
NADP+ oxidoreductase (CoA-feruloylating) (rxn31947): NADPH + H+ + Feruloyl-CoA <=> NADP + CoA + Ferulaldehyde. EC 1.2.1.44; dG'0 -0.0 +/- 0.5 kcal/mol (eQuilibrator); KEGG R02193; MetaCyc RXN-1106; Rhea 64648, 64649, 64650, 64651; also called Coniferyl aldehyde:NADP+ oxidoreductase (CoA-cinnamoylating); Coniferyl aldehyde:NADP+ oxidoreductase (CoA-feruloylating); obsolete duplicate of rxn01570, rxn31952
NADP+ oxidoreductase (CoA-feruloylating) (rxn31952): NADPH + H+ + Feruloyl-CoA <=> NADP + CoA + Ferulaldehyde. EC 1.2.1.44; dG'0 -0.0 +/- 0.5 kcal/mol (eQuilibrator); KEGG R02193; MetaCyc RXN-1106; Rhea 64648, 64649, 64650, 64651; also called Coniferyl aldehyde:NADP+ oxidoreductase (CoA-cinnamoylating); Coniferyl aldehyde:NADP+ oxidoreductase (CoA-feruloylating); obsolete duplicate of rxn01570, rxn31947
4-Hydroxycinnamyl aldehyde:NADP+ oxidoreductase (rxn32686): NADPH + H+ + 4-Coumaroyl-CoA <=> NADP + CoA + p-Coumaraldehyde. EC 1.2.1.44; dG'0 1.6 +/- 0.4 kcal/mol (eQuilibrator); KEGG R01615; MetaCyc RXN-1101; Rhea 64652, 64653, 64654, 64655; also called 4-Hydroxycinnamyl aldehyde:NADP+ oxidoreductase (CoA-cinnamoylating); 4-Hydroxycinnamyl aldehyde:NADP+ oxidoreductase (CoA-hydroxycinnamoylating); obsolete duplicate of rxn01181, rxn32687, rxn32688
4-Hydroxycinnamyl aldehyde:NADP+ oxidoreductase (rxn32687): NADPH + H+ + 4-Coumaroyl-CoA <=> NADP + CoA + p-Coumaraldehyde. EC 1.2.1.44; dG'0 1.6 +/- 0.4 kcal/mol (eQuilibrator); KEGG R01615; MetaCyc RXN-1101; Rhea 64652, 64653, 64654, 64655; also called 4-Hydroxycinnamyl aldehyde:NADP+ oxidoreductase (CoA-cinnamoylating); 4-Hydroxycinnamyl aldehyde:NADP+ oxidoreductase (CoA-hydroxycinnamoylating); obsolete duplicate of rxn01181, rxn32686, rxn32688
4-Hydroxycinnamyl aldehyde:NADP+ oxidoreductase (rxn32688): NADPH + H+ + 4-Coumaroyl-CoA <=> NADP + CoA + p-Coumaraldehyde. EC 1.2.1.44; dG'0 1.6 +/- 0.4 kcal/mol (eQuilibrator); KEGG R01615; MetaCyc RXN-1101; Rhea 64652, 64653, 64654, 64655; also called 4-Hydroxycinnamyl aldehyde:NADP+ oxidoreductase (CoA-cinnamoylating); 4-Hydroxycinnamyl aldehyde:NADP+ oxidoreductase (CoA-hydroxycinnamoylating); obsolete duplicate of rxn01181, rxn32686, rxn32687
Caffeic aldehyde:NADP+ oxidoreductase (CoA-caffeoylating) (rxn32990): NADPH + H+ + Caffeoyl-CoA <=> NADP + CoA + Caffeyl aldehyde. EC 1.2.1.44; dG'0 0.4 +/- 0.6 kcal/mol (eQuilibrator); KEGG R01941; also called (CoA-cinnamoylating); obsolete duplicate of rxn01425
sinapoyl aldehyde:NADP+ oxidoreductase (CoA-sinapoylating) (rxn33760): NADPH + H+ + Sinapoyl-CoA <=> NADP + CoA + Sinapaldehyde. EC 1.2.1.44; dG'0 1.6 +/- 0.4 kcal/mol (eQuilibrator); KEGG R02220; MetaCyc RXN-1124; Rhea 64656, 64657, 64658, 64659; also called 2-Aminomuconate aminohydrolase; obsolete duplicate of rxn01589
Formaldehyde:NAD+ oxidoreductase (rxn00429): H2O + NAD + Formaldehyde => NADH + Formate + 2 H+. EC 1.2.1.46; dG'0 -9.8 +/- 0.5 kcal/mol (eQuilibrator); KEGG R00604; MetaCyc FORMALDEHYDE-DEHYDROGENASE-RXN; BiGG ALDD1, ALDD1x; Rhea 16425, 16426, 16427, 16428; also called Formaldehyde dehydrogenase; NAD-dependent formaldehyde dehydrogenase; NAD-linked formaldehyde dehydrogenase; aldehyde dehydrogenase (formaldehyde, NAD)
Formaldehyde dehydrogenase (rxn33269): H2O + NAD + Formaldehyde => NADH + Formate + 2 H+. EC 1.2.1.46; dG'0 -9.8 +/- 0.5 kcal/mol (eQuilibrator); KEGG R00604; MetaCyc FORMALDEHYDE-DEHYDROGENASE-RXN; BiGG ALDD1, ALDD1x; Rhea 16425, 16426, 16427, 16428; also called Formaldehyde:NAD+ oxidoreductase; NAD-dependent formaldehyde dehydrogenase; NAD-linked formaldehyde dehydrogenase; aldehyde dehydrogenase (formaldehyde, NAD); obsolete duplicate of rxn00429, rxn33270, rxn33272
Formaldehyde dehydrogenase (rxn33270): H2O + NAD + Formaldehyde => NADH + Formate + 2 H+. EC 1.2.1.46; dG'0 -9.8 +/- 0.5 kcal/mol (eQuilibrator); KEGG R00604; MetaCyc FORMALDEHYDE-DEHYDROGENASE-RXN; BiGG ALDD1, ALDD1x; Rhea 16425, 16426, 16427, 16428; also called Formaldehyde:NAD+ oxidoreductase; NAD-dependent formaldehyde dehydrogenase; NAD-linked formaldehyde dehydrogenase; aldehyde dehydrogenase (formaldehyde, NAD); obsolete duplicate of rxn00429, rxn33269, rxn33272
Formaldehyde dehydrogenase (rxn33272): H2O + NAD + Formaldehyde => NADH + Formate + 2 H+. EC 1.2.1.46; dG'0 -9.8 +/- 0.5 kcal/mol (eQuilibrator); KEGG R00604; MetaCyc FORMALDEHYDE-DEHYDROGENASE-RXN; BiGG ALDD1, ALDD1x; Rhea 16425, 16426, 16427, 16428; also called Formaldehyde:NAD+ oxidoreductase; NAD-dependent formaldehyde dehydrogenase; NAD-linked formaldehyde dehydrogenase; aldehyde dehydrogenase (formaldehyde, NAD); obsolete duplicate of rxn00429, rxn33269, rxn33270
Palmitaldehyde:NAD+ oxidoreductase (rxn01247): H2O + NAD + Hexadecanal => NADH + 2 H+ + Palmitate. EC 1.2.1.48; KEGG R01704; MetaCyc RXN-16655; BiGG ALDD16; Rhea 33739, 33740, 33741, 33742; also called aldehyde dehydrogenase (hexadecanal, NAD)
long-chain-aldehyde:NAD+ oxidoreductase (rxn06082): H2O + NAD + Long-chain aldehyde <=> NADH + H+ + Long-chain carboxylate. EC 1.2.1.48; KEGG R02039
long-chain-aldehyde:NAD+ oxidoreductase (rxn20053): H2O + NAD + Long-Chain-Aldehydes <=> NADH + 2 H+ + Long-Chain-Carboxylates. EC 1.2.1.48; MetaCyc LONG-CHAIN-ALDEHYDE-DEHYDROGENASE-RXN; also called fatty aldehyde:NAD+ oxidoreductase; long-chain aliphatic aldehyde dehydrogenase; long-chain fatty aldehyde dehydrogenase; long-chain-aldehyde dehydrogenase; not balanced as written (MI:C:-12/H:-23|CI:1)
Palmitaldehyde:NAD+ oxidoreductase (rxn33593): H2O + NAD + Hexadecanal => NADH + 2 H+ + Palmitate. EC 1.2.1.48; KEGG R01704; MetaCyc RXN-16655; BiGG ALDD16; Rhea 33739, 33740, 33741, 33742; also called aldehyde dehydrogenase (hexadecanal, NAD); obsolete duplicate of rxn01247, rxn33600
Palmitaldehyde:NAD+ oxidoreductase (rxn33600): H2O + NAD + Hexadecanal => NADH + 2 H+ + Palmitate. EC 1.2.1.48; KEGG R01704; MetaCyc RXN-16655; BiGG ALDD16; Rhea 33739, 33740, 33741, 33742; also called aldehyde dehydrogenase (hexadecanal, NAD); obsolete duplicate of rxn01247, rxn33593
unnamed reaction (rxn40801): H2O + NAD + Long-Chain-Aldehydes <=> NADH + 2 H+ + Long-Chain-Fatty-Acids. EC 1.2.1.48; MetaCyc LONG-CHAIN-ALDEHYDE-DEHYDROGENASE-RXN
2-Oxopropanal:NADP+ oxidoreductase (rxn00150): H2O + NADP + 2-Oxopropanal <=> NADPH + Pyruvate + 2 H+. EC 1.2.1.49; dG'0 -7.4 +/- 0.6 kcal/mol (eQuilibrator); KEGG R00205; MetaCyc ALDEHYDE-DEHYDROGENASE-NADORNOP+-RXN, RXN-8639
2-oxoaldehyde:NADP+ oxidoreductase (rxn05976): H2O + NADP + 2-Oxoaldehyde <=> NADPH + 2 H+ + 2-Oxo acid. EC 1.2.1.49; KEGG R01338
NADP-linked alpha-ketoaldehyde dehydrogenase (rxn17397): H2O + NADP + 2-Oxoaldehyde <=> NADPH + 2 H+ + 2-Oxo-carboxylates. EC 1.2.1.49; MetaCyc 2-OXOALDEHYDE-DEHYDROGENASE-NADP+-RXN; also called 2-ketoaldehyde dehydrogenase; 2-oxoaldehyde dehydrogenase (NADP); 2-oxoaldehyde dehydrogenase (NADP+); 2-oxoaldehyde:NADP+ 2-oxidoreductase
Long-chain-aldehyde:NADP+ oxidoreductase (acyl-CoA-forming) (rxn06192): NADP + CoA + Long-chain aldehyde <=> NADPH + Long-chain acyl-CoA. EC 1.2.1.50; KEGG R02620; not balanced as written (MI:R:-1|CI:-1)
acyl coenzyme A reductase (rxn20054): NADP + CoA + Long-Chain-Aldehydes <=> NADPH + H+ + Fatty-Acyl-CoA. EC 1.2.1.50; MetaCyc LONG-CHAIN-FATTY-ACYL-COA-REDUCTASE-RXN; also called acyl-CoA reductase; long-chain-aldehyde:NADP+ oxidoreductase (acyl-CoA-forming); long-chain-fatty-acyl-CoA reductase; not balanced as written (MI:C:-12/H:-24)
RXN-1021.c (rxn20882): NADP + CoA + Very-Long-Chain-Aldehydes <=> NADPH + H+ + VERY-LONG-CHAIN-FATTY-ACYL-COA. EC 1.2.1.50; MetaCyc RXN-1021
LONG-CHAIN-FATTY-ACYL-COA-REDUCTASE-RXN.e (rxn38166): NADP + CoA + Long-Chain-Aldehydes <=> NADPH + H+ + Fatty-Acyl-CoA. EC 1.2.1.50; MetaCyc LONG-CHAIN-FATTY-ACYL-COA-REDUCTASE-RXN; also called acyl coenzyme A reductase; acyl-CoA reductase; long-chain-aldehyde:NADP+ oxidoreductase (acyl-CoA-forming); long-chain-fatty-acyl-CoA reductase; not balanced as written (MI:C:-12/H:-24); obsolete duplicate of rxn20054, rxn38167, rxn38168
LONG-CHAIN-FATTY-ACYL-COA-REDUCTASE-RXN.n (rxn38167): NADP + CoA + Long-Chain-Aldehydes <=> NADPH + H+ + Fatty-Acyl-CoA. EC 1.2.1.50; MetaCyc LONG-CHAIN-FATTY-ACYL-COA-REDUCTASE-RXN; also called acyl coenzyme A reductase; acyl-CoA reductase; long-chain-aldehyde:NADP+ oxidoreductase (acyl-CoA-forming); long-chain-fatty-acyl-CoA reductase; not balanced as written (MI:C:-12/H:-24); obsolete duplicate of rxn20054, rxn38166, rxn38168
LONG-CHAIN-FATTY-ACYL-COA-REDUCTASE-RXN.x (rxn38168): NADP + CoA + Long-Chain-Aldehydes <=> NADPH + H+ + Fatty-Acyl-CoA. EC 1.2.1.50; MetaCyc LONG-CHAIN-FATTY-ACYL-COA-REDUCTASE-RXN; also called acyl coenzyme A reductase; acyl-CoA reductase; long-chain-aldehyde:NADP+ oxidoreductase (acyl-CoA-forming); long-chain-fatty-acyl-CoA reductase; not balanced as written (MI:C:-12/H:-24); obsolete duplicate of rxn20054, rxn38166, rxn38167
unnamed reaction (rxn42704): NADP + CoA + Long-Chain-Aldehydes <=> NADPH + H+ + Long-Chain-Acyl-CoAs. EC 1.2.1.50; MetaCyc LONG-CHAIN-FATTY-ACYL-COA-REDUCTASE-RXN
pyruvate:NADP+ 2-oxidoreductase (CoA-acetylating) (rxn00155): NADP + CoA + Pyruvate <=> NADPH + CO2 + Acetyl-CoA. EC 1.2.1.51; KEGG R00210; MetaCyc PYRUVATE-DEHYDROGENASE-NADP+-RXN; Rhea 17425, 17426, 17427, 17428; also called Pyruvate Decarboxylase; pyruvate dehydrogenase (NADP); pyruvate dehydrogenase (NADP+)
Pyruvate Decarboxylase (rxn33851): NADP + CoA + Pyruvate <=> NADPH + CO2 + Acetyl-CoA. EC 1.2.1.51; KEGG R00210; MetaCyc PYRUVATE-DEHYDROGENASE-NADP+-RXN; Rhea 17425, 17426, 17427, 17428; also called pyruvate dehydrogenase (NADP); pyruvate dehydrogenase (NADP+); pyruvate:NADP+ 2-oxidoreductase (CoA-acetylating); obsolete duplicate of rxn00155, rxn33852
Pyruvate Decarboxylase (rxn33852): NADP + CoA + Pyruvate <=> NADPH + CO2 + Acetyl-CoA. EC 1.2.1.51; KEGG R00210; MetaCyc PYRUVATE-DEHYDROGENASE-NADP+-RXN; Rhea 17425, 17426, 17427, 17428; also called pyruvate dehydrogenase (NADP); pyruvate dehydrogenase (NADP+); pyruvate:NADP+ 2-oxidoreductase (CoA-acetylating); obsolete duplicate of rxn00155, rxn33851
2-oxoglutarate:NADP+ 2-oxidoreductase (CoA-succinylating) (rxn00197): NADP + CoA + 2-Oxoglutarate <=> NADPH + CO2 + Succinyl-CoA. EC 1.2.1.52; KEGG R00265; MetaCyc OXOGLUTARATE-DEHYDROGENASE-NADP+-RXN; Rhea 21400, 21401, 21402, 21403; also called oxoglutarate dehydrogenase (NADP); oxoglutarate dehydrogenase (NADP+)
4-Guanidinobutanal:NAD+ 1-oxidoreductase (rxn02273): H2O + NAD + 4-Guanidinobutanal => NADH + 2 H+ + 4-Guanidinobutanoate. EC 1.2.1.54; dG'0 -8.2 +/- 0.4 kcal/mol (eQuilibrator); KEGG R03177; MetaCyc 1.2.1.54-RXN; BiGG GDBTALDH; Rhea 14381, 14382, 14383, 14384; also called 4-Guanidinobutanoate; 4-guanidinobutyraldehyde dehydrogenase; GBAL dehydrogenase; alpha-guanidinobutyraldehyde dehydrogenase
butanal:NADP+ oxidoreductase (CoA-acylating) (rxn00870): NADP + CoA + Butanal <=> NADPH + H+ + Butyryl-CoA. EC 1.2.1.57; dG'0 -0.0 +/- 0.8 kcal/mol (eQuilibrator); KEGG R01173; MetaCyc BUTANAL-DEHYDROGENASE-RXN; Rhea 22972, 22973, 22974, 22975; also called butanal dehydrogenase; butanal:NAD(P)+ oxidoreductase (CoA-acylating)
butanal:NAD(P)+ oxidoreductase (CoA-acylating) (rxn19244): CoA + Butanal + NAD-P-OR-NOP <=> H+ + Butyryl-CoA + NADH-P-OR-NOP. EC 1.2.1.57; MetaCyc BUTANAL-DEHYDROGENASE-RXN; also called butanal dehydrogenase
Phenylglyoxylate:NAD+ oxidoreductase (CoA benzoylating) (rxn01772): NAD + CoA + Benzoylformate <=> NADH + CO2 + Benzoyl-CoA. EC 1.2.1.58; KEGG R02450; MetaCyc 1.2.1.58-RXN; Rhea 10372, 10373, 10374, 10375; also called Phenylglyoxylate:NAD+ oxidoreductase; phenylglyoxylate dehydrogenase (acylating); phenylglyoxylate:NAD+ oxidoreductase
glyceraldehyde-3-phosphate dehydrogenase (NAD(P)+) (phosphorylating) (rxn19761): Phosphate + Glyceraldehyde3-phosphate + NAD-P-OR-NOP <=> H+ + 1,3-Bisphospho-D-glycerate + NADH-P-OR-NOP. EC 1.2.1.59; MetaCyc GAPDHSYNEC-RXN; also called D-glyceraldehyde 3-phosphate:NAD(P)+ oxidoreductase (phosphorylating); glyceraldehyde-3-phosphate dehydrogenase (NAD(P)) (phosphorylating); triosephosphate dehydrogenase (NAD(P))
4-Hydroxymuconic-semialdehyde:NAD+ oxidoreductase (rxn03551): H2O + NAD + 4-Hydroxymuconic semialdehyde => NADH + 2 H+ + Maleylacetate. EC 1.2.1.61; dG'0 -12.8 +/- 0.5 kcal/mol (eQuilibrator); KEGG R05236; MetaCyc 1.2.1.61-RXN; Rhea 22420, 22421, 22422, 22423; also called 4-hydroxymuconic-semialdehyde dehydrogenase
4-formylbenzenesulfonate:NAD+ oxidoreductase (rxn03584): H2O + NAD + 4-Sulfobenzaldehyde => NADH + 2 H+ + 4-Sulfobenzoate. EC 1.2.1.62; dG'0 -8.9 +/- 0.4 kcal/mol (eQuilibrator); KEGG R05272; MetaCyc SYDDEHYD-RXN; Rhea 18833, 18834, 18835, 18836; also called 4-formylbenzenesulfonate dehydrogenase
vanillin:NAD oxidoreductase (rxn03969): H2O + NAD + Vanillin => NADH + 2 H+ + Vanillate. EC 1.2.1.67; dG'0 -8.5 +/- 0.4 kcal/mol (eQuilibrator); KEGG R05699; MetaCyc 1.2.1.67-RXN; BiGG VNDH; Rhea 13309, 13310, 13311, 13312; also called vanillin dehydrogenase; vanillin:NAD+ oxidoreductase
Vanillin: NAD oxidoreductase (34dhbald) (rxn12681): H2O + NAD + Protocatechualdehyde => NADH + 2 H+ + Protocatechuate. EC 1.2.1.67; dG'0 -8.4 +/- 0.4 kcal/mol (eQuilibrator); Rhea 36311, 36312, 36313, 36314
unnamed reaction (rxn43715): H2O + Protocatechualdehyde + NAD-P-OR-NOP <=> 2 H+ + Protocatechuate + NADH-P-OR-NOP. EC 1.2.1.67; MetaCyc RXN-19745
Coniferyl aldehyde:NAD oxidoreductase (rxn03970): H2O + NAD + Ferulaldehyde <=> NADH + 2 H+ + Ferulate. EC 1.2.1.68; dG'0 -7.0 +/- 0.5 kcal/mol (eQuilibrator); KEGG R05700; MetaCyc RXN-1241; BiGG COALDDH, CONFALDD; Rhea 23968, 23969, 23970, 23971; also called Coniferyl-aldehyde dehydrogenase; coniferyl aldehyde dehydrogenase; coniferyl aldehyde:NAD(P) oxidoreductase; coniferyl aldehyde:NAD(P)+ oxidoreductase
Coniferyl aldehyde:NADP oxidoreductase (rxn03971): H2O + NADP + Ferulaldehyde <=> NADPH + 2 H+ + Ferulate. EC 1.2.1.68; dG'0 -7.0 +/- 0.5 kcal/mol (eQuilibrator); KEGG R05701; MetaCyc RXN-1241; Rhea 23964, 23965, 23966, 23967; also called coniferyl aldehyde:NAD(P) oxidoreductase; coniferyl aldehyde:NAD(P)+ oxidoreductase; coniferyl-aldehyde dehydrogenase
sinapoyl aldehyde:NAD oxidoreductase (rxn05142): H2O + NAD + Sinapaldehyde => NADH + 2 H+ + Sinapate. EC 1.2.1.68; dG'0 -8.5 +/- 0.6 kcal/mol (eQuilibrator); KEGG R07441
sinapoyl aldehyde:NADP oxidoreductase (rxn05143): H2O + NADP + Sinapaldehyde => NADPH + 2 H+ + Sinapate. EC 1.2.1.68; dG'0 -8.5 +/- 0.6 kcal/mol (eQuilibrator); KEGG R07442; MetaCyc RXN-8014
coniferyl-aldehyde dehydrogenase (rxn22875): H2O + Ferulaldehyde + NAD-P-OR-NOP <=> 2 H+ + Ferulate + NADH-P-OR-NOP. EC 1.2.1.68; MetaCyc RXN-1241; also called coniferyl aldehyde:NAD(P) oxidoreductase; coniferyl aldehyde:NAD(P)+ oxidoreductase
fluoroacetaldehyde:NAD+ oxidoreductase (rxn04951): H2O + NAD + Fluoroacetaldehyde => NADH + 2 H+ + HFA. EC 1.2.1.69; dG'0 -8.6 +/- 0.4 kcal/mol (eQuilibrator); KEGG R07156; MetaCyc ALDEHYDE-DEHYDROGENASE-NADORNOP+-RXN, RXN-11746; Rhea 16677, 16678, 16679, 16680; also called fluoroacetaldehyde dehydrogenase
L-glutamate-semialdehyde: NADP+ oxidoreductase(L-glutamyl-tRNA(Glu)-forming) (rxn06591): NADPH + H+ + L-Glutamyl-tRNA-Glu <=> NADP + L-Glutamate1-semialdehyde + tRNA-Glu. EC 1.2.1.70; KEGG R04109; BiGG GLUTRR; Rhea 12344, 12345, 12346, 12347; also called L-glutamate-semialdehyde: NADP+; glutamyl trna reductase; glutamyl-tRNA reductase; glutamyl-tRNAreductase; not balanced as written (MI:C:-10/H:-15/O:-13/P:-2/R:-1|CI:2)
glutamyl-tRNA reductase (rxn19846): NADP + L-Glutamate1-semialdehyde + GLT-tRNAs <=> NADPH + 2 H+ + Charged-GLT-tRNAs. EC 1.2.1.70; MetaCyc GLUTRNAREDUCT-RXN; also called L-glutamate-semialdehyde:NADP+ oxidoreductase (L-glutamyl-tRNAGlu-forming)
GLUTRNAREDUCT-RXN.d (rxn27894): NADP + L-Glutamate1-semialdehyde + GLT-tRNAs <=> NADPH + 2 H+ + Charged-GLT-tRNAs. EC 1.2.1.70; MetaCyc GLUTRNAREDUCT-RXN; also called L-glutamate-semialdehyde:NADP+ oxidoreductase (L-glutamyl-tRNAGlu-forming); glutamyl-tRNA reductase; obsolete duplicate of rxn19846
L-glutamate-semialdehyde: NADP+ oxidoreductase(L-glutamyl-tRNA(Glu)-forming) (rxn32128): NADPH + H+ + L-Glutamyl-tRNA-Glu <=> NADP + L-Glutamate1-semialdehyde + tRNA-Glu. EC 1.2.1.70; KEGG R04109; BiGG GLUTRR; Rhea 12344, 12345, 12346, 12347; also called L-glutamate-semialdehyde: NADP+; glutamyl trna reductase; glutamyl-tRNA reductase; glutamyl-tRNAreductase; not balanced as written (MI:C:-10/H:-15/O:-13/P:-2/R:-1|CI:2); obsolete duplicate of rxn06591
Glutamyl-tRNA Reductase (rxn34011): 8 ATP + 8 NADPH + 8 L-Glutamate + 8 H+ <=> 8 NADP + 8 PPi + 8 AMP + 8 L-Glutamate1-semialdehyde. EC 1.2.1.70, 6.1.1.17
unnamed reaction (rxn47856): NADP + L-Glutamate1-semialdehyde + GLT-tRNAs <=> NADPH + H+. EC 1.2.1.70; MetaCyc GLUTRNAREDUCT-RXN; not balanced as written (MI:C:-33/H:-42/N:-12/O:-24/P:-3/R:-1|CI:2)
D-erythrose 4-phosphate:NAD+ oxidoreductase (rxn01331): H2O + NAD + D-Erythrose4-phosphate => NADH + 2 H+ + 4-Phosphoerythronate. EC 1.2.1.72; dG'0 -10.0 +/- 0.7 kcal/mol (eQuilibrator); KEGG R01825; MetaCyc ERYTH4PDEHYDROG-RXN; BiGG E4PD; Rhea 12056, 12057, 12058, 12059; also called E4P dehydrogenase; E4PDH; Epd dehydrogenase; Erythrose 4-phosphate dehydrogenase
sulfoacetaldehyde:NAD+ oxidoreductase (rxn04789): H2O + NAD + Sulfoacetaldehyde => NADH + 2 H+ + Sulfoacetate. EC 1.2.1.73; dG'0 -8.9 +/- 0.4 kcal/mol (eQuilibrator); KEGG R06980; MetaCyc RXN-9592; Rhea 25637, 25638, 25639, 25640; also called 2-sulfoacetaldehyde:NAD+ oxidoreductase; SafD; sulfoacetaldehyde dehydrogenase
Abietadienal:NAD+ oxidoreductase (rxn04230): Abietal => Abietate. EC 1.2.1.74; KEGG R06357; MetaCyc RXN-10624; also called abietadienal dehydrogenase; not balanced as written (MI:H:-1/O:1|CI:-1)
Abietadienal:NAD+ oxidoreductase (rxn39690): H2O + NAD + Abietal => NADH + 2 H+ + Abietate. EC 1.2.1.74; dG'0 -8.6 +/- 0.4 kcal/mol (eQuilibrator); KEGG R06357; MetaCyc RXN-10624; Rhea 26225, 26226, 26227, 26228
succinate-semialdehyde:NADP+ oxidoreductase (CoA-acylating) (rxn16140): NADPH + H+ + Succinyl-CoA <=> NADP + CoA + 4-Oxobutanoate. EC 1.2.1.76; dG'0 2.0 +/- 0.7 kcal/mol (eQuilibrator); KEGG R09280; MetaCyc RXN-8891; Rhea 26450, 26451, 26452, 26453; also called coenzyme-A-dependent succinate-semialdehyde dehydrogenase; succinate semialdehyde:NADP+ oxidoreductase (CoA-acylating); succinate-semialdehyde dehydrogenase (acylating); succinyl-coA reductase
3,4-didehydroadipyl-CoA semialdehyde:NADP+ oxidoreductase (rxn16398): H2O + NADP + 3,4-Didehydroadipyl-CoA semialdehyde => NADPH + 2 H+ + 3,4-Didehydroadipyl-CoA. EC 1.2.1.77; dG'0 -10.1 +/- 0.4 kcal/mol (eQuilibrator); KEGG R09554; Rhea 25391, 25392, 25393, 25394
3,4-dehydroadipyl-CoA semialdehyde dehydrogenase (NADP+) (rxn21354): H2O + NADP + 3,4-dehydroadipyl-CoA semialdehyde => NADPH + 2 H+ + 3,4-Didehydroadipyl-CoA. EC 1.2.1.77; dG'0 -10.1 +/- 0.4 kcal/mol (eQuilibrator); MetaCyc RXN-11053; also called 3,4-dehydroadipyl-CoA semialdehyde dehydrogenase; 3,4-didehydroadipyl-CoA semialdehyde:NADP+ oxidoreductase; BoxD
2-formylbenzoate:NAD+ oxidoreductase (rxn03915): H2O + NAD + o-Formylbenzoic acid => NADH + 2 H+ + Phthalate. EC 1.2.1.78; dG'0 -8.9 +/- 0.4 kcal/mol (eQuilibrator); KEGG R05643; MetaCyc RXN-11184; Rhea 27298, 27299, 27300, 27301; also called 2-carboxybenzaldehyde dehydrogenase; 2-formylbenzoate dehydrogenase; 2CBAL dehydrogenase; PhdK
long-chain-aldehyde:NAD+ oxidoreductase (acyl-[acyl-carrier protein]-forming) (rxn16326): NAD + ACP + Long-chain aldehyde <=> NADH + H+ + Acyl-[acyl-carrier protein]. EC 1.2.1.80; KEGG R09484; not balanced as written (MI:C:-11/H:-21/N:-2/O:-7/P:-1|CI:2)
long-chain-aldehyde:NADP+ oxidoreductase (acyl-[acyl-carrier protein]-forming) (rxn16327): NADP + ACP + Long-chain aldehyde <=> NADPH + H+ + Acyl-[acyl-carrier protein]. EC 1.2.1.80; KEGG R09485; not balanced as written (MI:C:-11/H:-21/N:-2/O:-7/P:-1|CI:2)
acyl-[acp] reductase (rxn22064): ACP + Long-Chain-Aldehydes + NAD-P-OR-NOP <=> H+ + Long-Chain-Acyl-ACPs + NADH-P-OR-NOP. EC 1.2.1.80; MetaCyc RXN-11706; also called fatty acyl-[acyl-carrier-protein] reductase; long-chain acyl-[acp] reductase; long-chain acyl-[acyl-carrier-protein] reductase; long-chain-aldehyde:NAD(P)+ oxidoreductase (acyl-[acyl-carrier protein]-forming); not balanced as written (MI:C:3/H:4/N:1/O:1/R:1|CI:2)
RXN-11707.c (rxn22065): Octadecanal + ACP + NAD-P-OR-NOP <=> 2 H+ + Stearoyl-[acyl-carrier protein] + NADH-P-OR-NOP. EC 1.2.1.80; MetaCyc RXN-11707; not balanced as written (CI:1)
2-sulfoacetaldehyde:NADP+ oxidoreductase (CoA-acetylating) (rxn16401): NADP + CoA + Sulfoacetaldehyde <=> NADPH + H+ + Sulfoacetyl-CoA. EC 1.2.1.81; dG'0 -3.1 +/- 0.4 kcal/mol (eQuilibrator); KEGG R09557; MetaCyc RXN-11674; Rhea 29595, 29596, 29597, 29598; also called SauS; sulfoacetaldehyde dehydrogenase (acylating)
long-chain acyl-CoA:NADPH reductase (rxn40006): 2 NADPH + 2 H+ + Long-chain acyl-CoA <=> 2 NADP + CoA + Long-chain alcohol. EC 1.2.1.84; KEGG R10104; not balanced as written (MI:C:-2/H:-5/R:1)
unnamed reaction (rxn40633): 2 NADPH + 2 H+ + Long-Chain-Acyl-CoAs <=> 2 NADP + CoA + Long-chain-alcohols. EC 1.2.1.84; MetaCyc RXN-9344
unnamed reaction (rxn40789): H2O + NAD + 2-Hydroxymuconic semialdehyde => NADH + 2 H+ + (2Z,4E)-2-hydroxyhexa-2,4-dienedioate. EC 1.2.1.85; dG'0 -8.9 +/- 0.4 kcal/mol (eQuilibrator); MetaCyc RXN-8527
L-Glutamate 5-semialdehyde:NAD+ oxidoreductase (rxn00183): H2O + NAD + L-Glutamate5-semialdehyde => NADH + L-Glutamate + 2 H+. EC 1.2.1.88, 1.5.1.12; dG'0 -10.8 +/- 0.6 kcal/mol (eQuilibrator); KEGG R00245; MetaCyc RXN-14116; BiGG GSADH, PUTA3; Rhea 30235, 30236, 30237, 30238; also called L-glutamate gamma-semialdehyde:NAD+ oxidoreductase
L-Glutamate 5-semialdehyde:NAD+ oxidoreductase (rxn33819): H2O + NAD + L-Glutamate5-semialdehyde => NADH + L-Glutamate + 2 H+. EC 1.2.1.88, 1.5.1.12; dG'0 -10.8 +/- 0.6 kcal/mol (eQuilibrator); KEGG R00245; MetaCyc RXN-14116; BiGG GSADH, PUTA3; Rhea 30235, 30236, 30237, 30238; also called L-glutamate gamma-semialdehyde:NAD+ oxidoreductase; obsolete duplicate of rxn00183, rxn33820
L-Glutamate 5-semialdehyde:NAD+ oxidoreductase (rxn33820): H2O + NAD + L-Glutamate5-semialdehyde => NADH + L-Glutamate + 2 H+. EC 1.2.1.88, 1.5.1.12; dG'0 -10.8 +/- 0.6 kcal/mol (eQuilibrator); KEGG R00245; MetaCyc RXN-14116; BiGG GSADH, PUTA3; Rhea 30235, 30236, 30237, 30238; also called L-glutamate gamma-semialdehyde:NAD+ oxidoreductase; obsolete duplicate of rxn00183, rxn33819
D-glyceraldehyde:NADP+ oxidoreductase (rxn40365): H2O + NADP + D-Glyceraldehyde => NADPH + 2 H+ + Glycerate. EC 1.2.1.89; dG'0 -11.7 +/- 1.5 kcal/mol (dGPredictor); KEGG R10615; MetaCyc RXN-15115; Rhea 40163, 40164, 40165, 40166
unnamed reaction (rxn40491): H2O + Glyceraldehyde3-phosphate + NAD-P-OR-NOP <=> 2 H+ + 3-Phosphoglycerate + NADH-P-OR-NOP. EC 1.2.1.90; MetaCyc RXN-15754
unnamed reaction (rxn45737): H2O + 3,6-anhydro-alpha-L-galactopyranose + NAD-P-OR-NOP <=> 2 H+ + NADH-P-OR-NOP + 3,6-anhydro-L-galactonate. EC 1.2.1.92; MetaCyc RXN-18853
L-aminoadipate-semialdehyde dehydrogenase (rxn09638): ATP + NADPH + H+ + L-2-Aminoadipate <=> NADP + PPi + AMP + Allysine. EC 1.2.1.95; MetaCyc RXN-16756; BiGG AASAD1, LYS2_1; Rhea 46936, 46937, 46938, 46939; also called L-aminoadipate-semialdehyde dehydrogenase (NADPH)
unnamed reaction (rxn43127): H2O + NADP + 4-hydroxy-3-methylbenzaldehyde => NADPH + 2 H+ + 4-hydroxy-3-methylbenzoate. EC 1.2.1.96; dG'0 -8.5 +/- 0.4 kcal/mol (eQuilibrator); MetaCyc RXN-16970
unnamed reaction (rxn41653): H2O + NAD-P-OR-NOP + (2S)-2-hydroxy-3-oxopropane 1-sulfonate <=> 2 H+ + (S)-3-Sulfolactate + NADH-P-OR-NOP. EC 1.2.1.97; MetaCyc RXN-17101
unnamed reaction (rxn45916): H2O + NAD + 2-hydroxy-2-methylpropanal => NADH + 2 H+ + 2-hydroxy-2-methylpropanoate. EC 1.2.1.98; dG'0 -8.6 +/- 0.4 kcal/mol (eQuilibrator); MetaCyc RXN-17603; Rhea 49616, 49617, 49618, 49619
unnamed reaction (rxn41558): H2O + 3-Hydroxypropanal + NAD-P-OR-NOP <=> 2 H+ + Hydracrylic acid + NADH-P-OR-NOP. EC 1.2.1.99; MetaCyc RXN0-5455
unnamed reaction (rxn45069): H2O + NAD + 5-formyl-3-hydroxy-2-methylpyidine-4-carboxylate => NADH + 2 H+ + 3-Hydroxy-2-methylpyridine-4,5-dicarboxylate. EC 1.2.1.100; dG'0 -8.9 +/- 0.4 kcal/mol (eQuilibrator); MetaCyc RXN-8756